Koduru2022 - Lactococcus lactis subsp. lactis IL1403 (BioModels MODEL2210190010): Glycolysis / Gluconeogenesis
Organism: Lactococcus lactis
25 reactions and 21 genes.

1. ATP:D-fructose 6-phosphotransferase (FRUK), EC 2.7.1.56
   ATP + D_Fructose -> ADP + D-Fructose 6-phosphate + H  (cytoplasm)
   Genes: COBRAProtein220 Closed in the default model.

2. Glucokinase (GLUK), EC 2.7.1.2
   D-Glucose + ATP -> ADP + beta-D-glucose 6-phosphate + H  (cytoplasm)
   Genes: COBRAProtein295 Closed in the default model.

3. Glucose 6 phosphate isomerase (G6PI), EC 5.3.1.9
   D Glucose 6 phosphate <-> beta-D-glucose 6-phosphate  (cytoplasm)
   Genes: COBRAProtein236

4. Glucose-6-phosphate isomerase (G6PI2), EC 5.3.1.9
   beta-D-glucose 6-phosphate -> D-Fructose 6-phosphate  (cytoplasm)
   Genes: COBRAProtein236 Closed in the default model.

5. b phosphoglucomutase (PGMT_B), EC 5.4.2.6
   beta-D-glucose 6-phosphate <-> beta-D-Glucose 1-phosphate  (cytoplasm)
   Genes: COBRAProtein417 or COBRAProtein418

6. 6 phospho beta glucosidase (PGGH), EC 3.2.1.86
   H2O + cellobiose6p -> D Glucose 6 phosphate + D-Glucose  (cytoplasm)
   Genes: COBRAProtein682 or COBRAProtein682 or COBRAProtein682 or COBRAProtein682 or COBRAProtein682 or COBRAProtein682

7. glucose 6 phosphate isomerase (PGI), EC 5.3.1.9
   D Glucose 6 phosphate <-> D Fructose 6 phosphate  (cytoplasm)
   Genes: COBRAProtein236

8. phosphofructokinase (PFK), EC 2.7.1.11
   ATP + D Fructose 6 phosphate -> ADP + D Fructose 1 6 bisphosphate + H  (cytoplasm)
   Genes: COBRAProtein393

9. fructose bisphosphate aldolase (FBA), EC 4.1.2.13
   D Fructose 1 6 bisphosphate <-> Dihydroxyacetone_phosphate + Glyceraldehyde 3 phosphate  (cytoplasm)
   Genes: COBRAProtein207

10. triose phosphate isomerase (TPI), EC 5.3.1.1
   Dihydroxyacetone_phosphate <-> Glyceraldehyde 3 phosphate  (cytoplasm)
   Genes: COBRAProtein508

11. glyceraldehyde 3 phosphate dehydrogenase NAD (GAPD), EC 1.2.1.12
   Glyceraldehyde 3 phosphate + NAD+ + Phosphate <-> 3 Phospho D glyceroyl phosphate + H + Nicotinamide adenine dinucleotide reduced  (cytoplasm)
   Genes: COBRAProtein242 or COBRAProtein243

12. phosphoglycerate kinase (PGK), EC 2.7.2.3
   3 Phospho D glyceroyl phosphate + ADP <-> 3 Phospho D glycerate + ATP  (cytoplasm)
   Genes: COBRAProtein410

13. phosphoglycerate mutase (PGM), EC 5.4.2.1
   3 Phospho D glycerate <-> D Glycerate 2 phosphate  (cytoplasm)
   Genes: COBRAProtein414 or COBRAProtein413 or COBRAProtein415

14. enolase (ENO), EC 4.2.1.11
   D Glycerate 2 phosphate <-> H2O + Phosphoenolpyruvate  (cytoplasm)
   Genes: COBRAProtein205

15. pyruvate kinase (PYK), EC 2.7.1.40
   ADP + H + Phosphoenolpyruvate -> ATP + Pyruvate  (cytoplasm)
   Genes: COBRAProtein467

16. dATP:pyruvate O2-phosphotransferase (PYK6), EC 2.7.1.40
   dADP + H + Phosphoenolpyruvate <-> dATP + Pyruvate  (cytoplasm)
   Genes: COBRAProtein467

17. dATP:pyruvate O2-phosphotransferase (PYK7), EC 2.7.1.40
   dGDP + H + Phosphoenolpyruvate <-> dGTP + Pyruvate  (cytoplasm)
   Genes: COBRAProtein467

18. pyruvate kinase (PYK2), EC 2.7.1.40
   H + Phosphoenolpyruvate + UDP -> Pyruvate + UTP  (cytoplasm)
   Genes: COBRAProtein467

19. pyruvate kinase (PYK3), EC 2.7.1.40
   GDP + H + Phosphoenolpyruvate -> GTP + Pyruvate  (cytoplasm)
   Genes: COBRAProtein467

20. pyruvate kinase (PYK4), EC 2.7.1.40
   CDP + H + Phosphoenolpyruvate -> CTP + Pyruvate  (cytoplasm)
   Genes: COBRAProtein467

21. pyruvate kinase (PYK5), EC 2.7.1.40
   H + IDP + Phosphoenolpyruvate -> ITP + Pyruvate  (cytoplasm)
   Genes: COBRAProtein467

22. fructose bisphosphatase (FBP), EC 3.1.3.11
   D Fructose 1 6 bisphosphate + H2O -> D Fructose 6 phosphate + Phosphate  (cytoplasm)
   Genes: COBRAProtein208

23. ADP D fructose 6 phosphate 1 phosphotransferase (PFK__adp_), EC 2.7.1.146
   ADP + D Fructose 6 phosphate <-> AMP + D Fructose 1 6 bisphosphate + H  (cytoplasm)
   Genes: COBRAProtein197

24. phosphoglucomutase (PGMT), EC 5.4.2.2
   D Glucose 1 phosphate <-> D Glucose 6 phosphate  (cytoplasm)
   Genes: COBRAProtein396 or COBRAProtein416

25. hexokinase (mannose:ATP) (MANK)
   ATP + D-Mannose -> ADP + D Mannose 6 phosphate  (cytoplasm)
   Genes: COBRAProtein295